Curated chemical-gene interactions, Comparative Toxicogenomics Database
Organism: Danio rerio

Effects on cell and tissue processes:
- [1-Methyl-4-phenyl-1,2,3,6-tetrahydropyridine affects heterocycle metabolic process] which results in decreased abundance of the compound, in Embryo, Nonmammalian (PMID 38925209)
- nicotinamide-beta-riboside inhibits the reaction [[1-Methyl-4-phenyl-1,2,3,6-tetrahydropyridine affects heterocycle metabolic process] which results in decreased abundance of the compound], in Embryo, Nonmammalian (PMID 38925209)
- [Cadmium affects metabolic process] which results in increased abundance of the compound, in Intestines (PMID 39288879)
- [[Cadmium co-treated with [Polypropylenes results in increased abundance of Microplastics]] affects metabolic process] which results in increased abundance of the compound, in Intestines (PMID 39288879)
- [[Cadmium co-treated with [Polyvinyl Chloride results in increased abundance of Microplastics]] affects metabolic process] which results in increased abundance of the compound, in Intestines (PMID 39288879)

Compound: Niacinamide (MeSH D009536)
